Relations of Homo sapiens D-glucuronate 1-phosphate in Recon X, through Pathway Commons
The pairs below are inferred automatically from reactions and complexes. Any citations are for those, not for the pair itself.

D-glucuronate 1-phosphate is produced from UDP-alpha-D-glucuronate(3-).
D-glucuronate 1-phosphate is used to produce D-glucuronate.